Biotin biosynthesis in Caulobacter sp. (strain K31)

Class: Cofactor biosynthesis

Member: Putative 8-amino-7-oxononanoate synthase, gene bioF (Caul_2875), UniProt B0SZS9, EC 2.3.1.47
  6-carboxyhexanoyl-[ACP] + L-alanine + H(+) = (8S)-8-amino-7-oxononanoate + holo-[ACP] + CO2 [RHEA:42288]
  Cofactors: pyridoxal 5'-phosphate
  Function: Catalyzes the decarboxylative condensation of pimeloyl-[acyl-carrier protein] and L-alanine to produce 8-amino-7-oxononanoate (AON), [acyl-carrier protein], and carbon dioxide.

Sub-pathway: biotin from 7,8-diaminononanoate
Step 1 of 2: ATP-dependent dethiobiotin synthetase BioD, gene bioD (Caul_2876), UniProt B0SZT0, EC 6.3.3.3
  (7R,8S)-7,8-diammoniononanoate + CO2 + ATP = (4R,5S)-dethiobiotin + ADP + phosphate + 3 H(+) [RHEA:15805]
  Cofactors: Mg(2+)
  Location: Cytoplasm
  Evidence for the pathway: by sequence model
Step 2 of 2: Biotin synthase, gene bioB (Caul_4625), UniProt B0T1Y4, EC 2.8.1.6
  (4R,5S)-dethiobiotin + (sulfur carrier)-SH + 2 reduced [2Fe-2S]-[ferredoxin] + 2 S-adenosyl-L-methionine = (sulfur carrier)-H + biotin + 2 5'-deoxyadenosine + 2 L-methionine + 2 oxidized [2Fe-2S]-[ferredoxin] [RHEA:22060]
  Cofactors: [4Fe-4S] cluster, [2Fe-2S] cluster
  Evidence for the pathway: by sequence model
